Causal activity model. Organism: Homo sapiens.

1. dsDNA-RNA triple helix-forming chromatin adaptor activity, enabled by URS000075ADFD_9606 [direct assay: PMID 25900080]
   occurs in: nucleus [PMID 25900080]
   part of: regulatory ncRNA-mediated heterochromatin formation [PMID 25900080]

Gene products: URS000075ADFD_9606

Model: enabled by URS000075ADFD_9606 Hsap